Candidate Homo sapiens genes, from OCR of the figure and alias matching: TLR1, TLR2, TLR6, TLR4, MYD88, IRAK1, ACE2, IL1B, TRAF3, TLR8, TLR7, HSF1, GSK3B, NLRP3

Caption: Cellular processing of SARS-CoV-2 particles and their components produces an exuberant inflammatory response with several loops of positive feedback routes that exacerbate the production of interferons (IFNs) and other NF-κB-dependent cytokines. Since persons presenting SASP-mediated chronic inflammatory diseases () are unable to resolve inflammation physiologically through the HSR, a life-threatening cytokine storm takes place that may be fatal to this high-risk COVID-19 patients. In this sense, antipyretics, and NSAIDs in general, may worsen the scenario by impeding the resolution of inflammation via HSR. Low bodily levels of glutamine, very common in ICU patients, may aggravate this situation because glutamine-associated hexosamine biochemical pathway (HBP) depress GSK-3β activity that constitutively inhibits the HSR. Abbreviations and notations are as in the legend of .
Paper: Suppressed anti-inflammatory heat shock response in high-risk COVID-19 patients: lessons from basic research (inclusive bats), light on conceivable therapies. Thiago Gomes Heck, et al. Clin Sci (Lond). 2020 Aug;134(15):1991-2017. PMC7403894, F3
Pathway figure: Suppressed anti-inflammatory heat shock response in high-risk COVID-19 patients: lessons from basic research (inclusive bats), light on conceivable therapies
